Equation: alpha-D-glucose 1-phosphate + ATP + H(+) = ADP-alpha-D-glucose + diphosphate
Left side:
- alpha-D-glucose 1-phosphate [α-D-glucose 1-phosphate(2−)]: CHEBI:58601; formula C6H11O9P, charge -2; SMILES O=P([O-])([O-])O[C@H]1O[C@H](CO)[C@@H](O)[C@H](O)[C@H]1O
- ATP [ATP(4−)]: CHEBI:30616; formula C10H12N5O13P3, charge -4; SMILES Nc1ncnc2c1ncn2[C@@H]1O[C@H](COP(=O)([O-])OP(=O)([O-])OP(=O)([O-])[O-])[C@@H](O)[C@H]1O
- H(+) [hydron]: CHEBI:15378; formula H, charge 1; SMILES [H+]
Right side:
- ADP-alpha-D-glucose [ADP α-D-glucoside(2−)]: CHEBI:57498; formula C16H23N5O15P2, charge -2; SMILES Nc1ncnc2c1ncn2[C@@H]1O[C@H](COP(=O)([O-])OP(=O)([O-])O[C@H]2O[C@H](CO)[C@@H](O)[C@H](O)[C@H]2O)[C@@H](O)[C@H]1O
- diphosphate [diphosphate(3−)]: CHEBI:33019; formula HO7P2, charge -3; SMILES O=P([O-])([O-])OP(=O)([O-])O
Reaction SMILES (left to right): O=P([O-])([O-])O[C@H]1O[C@H](CO)[C@@H](O)[C@H](O)[C@H]1O.NC1=NC=NC2=C1N=CN2[C@@H]1O[C@H](COP(=O)([O-])OP(=O)([O-])OP(=O)([O-])[O-])[C@@H](O)[C@H]1O.[H+]>>NC1=NC=NC2=C1N=CN2[C@@H]1O[C@H](COP(=O)([O-])OP(=O)([O-])O[C@H]2O[C@H](CO)[C@@H](O)[C@H](O)[C@H]2O)[C@@H](O)[C@H]1O.O=P([O-])([O-])OP(=O)([O-])O
Status: approved, chemically balanced.

Enzymes curated in Swiss-Prot (319 proteins, 291 organisms):
- Escherichia coli (strain K12): glgC (P0A6V1; experimental; PMID:1648099)
- Oryza sativa subsp. japonica (Rice): AGPS2 (P15280; experimental; PMID:24747952); AGPL4 (Q0D7I3; curator inference; PMID:17406793); AGPL3 (Q688T8; curator inference; PMID:17406793); AGPS1 (Q69T99; curator inference; PMID:17406793); AGPL1 (Q6AVT2; curator inference; PMID:17406793); AGPL2 (Q7G065; experimental; PMID:24747952)
- Acetivibrio thermocellus (strain ATCC 27405 / DSM 1237 / JCM 9322 / NBRC 103400 / NCIMB 10682 / NRRL B-4536 / VPI 7372) (Clostridium thermocellum): glgC (A3DK82; by sequence model)
- Acidothermus cellulolyticus (strain ATCC 43068 / DSM 8971 / 11B): glgC (A0LVY3; by sequence model)
- Actinobacillus succinogenes (strain ATCC 55618 / DSM 22257 / CCUG 43843 / 130Z): glgC (A6VP17; by sequence model)
- Agrobacterium fabrum (strain C58 / ATCC 33970) (Agrobacterium tumefaciens (strain C58)): glgC (Q8U8L5; by sequence model)
- Agrobacterium tumefaciens: glgC (P39669; by sequence model)
- Albidiferax ferrireducens (strain ATCC BAA-621 / DSM 15236 / T118) (Rhodoferax ferrireducens): glgC (Q221N8; by sequence model)
- Aliivibrio fischeri (strain ATCC 700601 / ES114) (Vibrio fischeri): glgC (Q5DZC0; by sequence model)
- Aliivibrio fischeri (strain MJ11) (Vibrio fischeri): glgC (B5EUW3; by sequence model)
- Alkalilimnicola ehrlichii (strain ATCC BAA-1101 / DSM 17681 / MLHE-1): glgC2 (Q0AA25; by sequence model); glgC1 (Q0AAX8; by sequence model)
- Alteromonas mediterranea (strain DSM 17117 / CIP 110805 / LMG 28347 / Deep ecotype): glgC (B4RS18; by sequence model)
- Anaeromyxobacter dehalogenans (strain 2CP-C): glgC (Q2IM42; by sequence model)
- Anaeromyxobacter dehalogenans (strain ATCC BAA-258 / DSM 21875 / 2CP-1): glgC (B8J7Y5; by sequence model)
- Anaeromyxobacter sp. (strain Fw109-5): glgC (A7H6H5; by sequence model)
- Anaeromyxobacter sp. (strain K): glgC (B4ULA3; by sequence model)
- Arabidopsis thaliana (Mouse-ear cress): APS1 (P55228); ADG2 (P55229); APL2 (P55230); APL3 (P55231); At2g21590 (Q9SIK1)
- Aromatoleum aromaticum (strain DSM 19018 / LMG 30748 / EbN1) (Azoarcus sp. (strain EbN1)): glgC (Q5NXZ4; by sequence model)
- Arthrobacter sp. (strain FB24): glgC (A0JWV0; by sequence model)
- Azoarcus olearius: glgC (A1K6F9; by sequence model)
- Bacillus anthracis: glgC (Q81K83; by sequence model)
- Bacillus caldolyticus: glgC (P30522)
- Bacillus cereus (strain ATCC 10987 / NRS 248): glgC (Q72YJ4; by sequence model)
- Bacillus cereus (strain ATCC 14579 / DSM 31 / CCUG 7414 / JCM 2152 / NBRC 15305 / NCIMB 9373 / NCTC 2599 / NRRL B-3711): glgC (Q816G7; by sequence model)
- Bacillus cereus (strain Q1): glgC (B9J2G7; by sequence model)
- Bacillus cereus (strain ZK / E33L): glgC (Q632H2; by sequence model)
- Bacillus cytotoxicus (strain DSM 22905 / CIP 110041 / 391-98 / NVH 391-98): glgC (A7GUA0; by sequence model)
- Bacillus licheniformis (strain ATCC 14580 / DSM 13 / JCM 2505 / CCUG 7422 / NBRC 12200 / NCIMB 9375 / NCTC 10341 / NRRL NRS-1264 / Gibson 46): glgC (Q65FS5; by sequence model)
- Bacillus mycoides (strain KBAB4) (Bacillus weihenstephanensis): glgC (A9VM89; by sequence model)
- Bacillus subtilis (strain 168): glgC (P39122; by sequence model)
- Bacillus thuringiensis (strain Al Hakam): glgC (A0RK86; by sequence model)
- Bacillus thuringiensis subsp. konkukian (strain 97-27): glgC (Q6HC16; by sequence model)
- Beta vulgaris (Sugar beet): AGPB1 (P55232); AGPS1 (P55233)
- Bifidobacterium adolescentis (strain ATCC 15703 / DSM 20083 / NCTC 11814 / E194a): glgC (A1A1B4; by sequence model)
- Bifidobacterium animalis subsp. lactis (strain AD011): glgC (B8DUN4; by sequence model)
- Bifidobacterium longum (strain DJO10A): glgC (B3DSC7; by sequence model)
- Bifidobacterium longum (strain NCC 2705): glgC (Q8G5Y5; by sequence model)
- Bifidobacterium longum subsp. infantis (strain ATCC 15697 / DSM 20088 / JCM 1222 / NCTC 11817 / S12): glgC (B7GS87; by sequence model)
- Bradyrhizobium diazoefficiens (strain JCM 10833 / BCRC 13528 / IAM 13628 / NBRC 14792 / USDA 110): glgC (Q89G87; by sequence model)
- Brassica napus (Rape): AGPS1 (Q9M462)
- Cereibacter sphaeroides (strain ATCC 17023 / DSM 158 / JCM 6121 / CCUG 31486 / LMG 2827 / NBRC 12203 / NCIMB 8253 / ATH 2.4.1.) (Rhodobacter sphaeroides): glgC (Q9RNH7; by sequence model)
- Cereibacter sphaeroides (strain ATCC 17025 / ATH 2.4.3) (Rhodobacter sphaeroides): glgC (A4WRM1; by sequence model)
- Cereibacter sphaeroides (strain ATCC 17029 / ATH 2.4.9) (Rhodobacter sphaeroides): glgC (A3PJX6; by sequence model)
- Clostridioides difficile (strain 630) (Peptoclostridium difficile): glgC (Q18A75; by sequence model)
- Clostridium acetobutylicum (strain ATCC 824 / DSM 792 / JCM 1419 / IAM 19013 / LMG 5710 / NBRC 13948 / NRRL B-527 / VKM B-1787 / 2291 / W): glgC (Q97GX8; by sequence model)
- Clostridium beijerinckii (strain ATCC 51743 / NCIMB 8052) (Clostridium acetobutylicum): glgC (A6M331; by sequence model)
- Clostridium botulinum (strain Alaska E43 / Type E3): glgC (B2V046; by sequence model)
- Clostridium botulinum (strain Eklund 17B / Type B): glgC (B2TR25; by sequence model)
- Clostridium kluyveri (strain ATCC 8527 / DSM 555 / NBRC 12016 / NCIMB 10680 / K1): glgC (A5N2Y9; by sequence model)
- Clostridium novyi (strain NT): glgC (A0Q3I7; by sequence model)
- Clostridium perfringens (strain 13 / Type A): glgC (Q8XP97; by sequence model)
- Clostridium perfringens (strain SM101 / Type A): glgC (Q0SWS5; by sequence model)
- Corynebacterium aurimucosum (strain ATCC 700975 / DSM 44827 / CIP 107346 / CN-1) (Corynebacterium nigricans): glgC (C3PFJ1; by sequence model)
- Corynebacterium diphtheriae (strain ATCC 700971 / NCTC 13129 / Biotype gravis): glgC (Q6NHY8; by sequence model)
- Corynebacterium efficiens (strain DSM 44549 / YS-314 / AJ 12310 / JCM 11189 / NBRC 100395): glgC (Q8FQE4; by sequence model)
- Corynebacterium glutamicum (strain ATCC 13032 / DSM 20300 / JCM 1318 / BCRC 11384 / CCUG 27702 / LMG 3730 / NBRC 12168 / NCIMB 10025 / NRRL B-2784 / 534): glgC (Q8NRD4; by sequence model)
- Corynebacterium glutamicum (strain R): glgC (A4QD83; by sequence model)
- Corynebacterium jeikeium (strain K411): glgC (Q4JUF1; by sequence model)
- Corynebacterium kroppenstedtii (strain DSM 44385 / JCM 11950 / CIP 105744 / CCUG 35717): glgC (C4LHU9; by sequence model)
- Crocosphaera subtropica (strain ATCC 51142 / BH68) (Cyanothece sp. (strain ATCC 51142)): glgC (B1WT08; by sequence model)
- Cronobacter sakazakii (strain ATCC BAA-894) (Enterobacter sakazakii): glgC (A7MGF4; by sequence model)
- Cutibacterium acnes (strain DSM 16379 / KPA171202) (Propionibacterium acnes): glgC (Q6AA20; by sequence model)
- Cyanothece sp. (strain PCC 7425 / ATCC 29141): glgC (B8HM61; by sequence model)
- Dechloromonas aromatica (strain RCB): glgC (Q47II9; by sequence model)
- Deinococcus deserti (strain DSM 17065 / CIP 109153 / LMG 22923 / VCD115): glgC (C1CV18; by sequence model)
- Deinococcus geothermalis (strain DSM 11300 / CIP 105573 / AG-3a): glgC (Q1J021; by sequence model)
- Deinococcus radiodurans (strain ATCC 13939 / DSM 20539 / JCM 16871 / CCUG 27074 / LMG 4051 / NBRC 15346 / NCIMB 9279 / VKM B-1422 / R1): glgC (Q9RTR7; by sequence model)
- Desulfitobacterium hafniense (strain DSM 10664 / DCB-2): glgC (B8G1G5; by sequence model)
- Desulfitobacterium hafniense (strain Y51): glgC (Q24VW5; by sequence model)
- Desulforamulus reducens (strain ATCC BAA-1160 / DSM 100696 / MI-1) (Desulfotomaculum reducens): glgC (A4J4I2; by sequence model)
- Enterobacter sp. (strain 638): glgC (A4WFL3; by sequence model)
- Escherichia coli (strain 55989 / EAEC): glgC (B7L4W0; by sequence model)
- Escherichia coli (strain ATCC 8739 / DSM 1576 / NBRC 3972 / NCIMB 8545 / WDCM 00012 / Crooks): glgC (B1IP34; by sequence model)
- Escherichia coli (strain K12 / DH10B): glgC (B1X775; by sequence model)
- Escherichia coli (strain K12 / MC4100 / BW2952): glgC (C4ZVY0; by sequence model)
- Escherichia coli (strain SE11): glgC (B6I2Z6; by sequence model)
- Escherichia coli (strain SMS-3-5 / SECEC): glgC (B1LI91; by sequence model)
- Escherichia coli (strain UTI89 / UPEC): glgC (Q1R5J6; by sequence model)
- Escherichia coli O127:H6 (strain E2348/69 / EPEC): glgC (B7UKY7; by sequence model)
- Escherichia coli O139:H28 (strain E24377A / ETEC): glgC (A7ZSW3; by sequence model)
- Escherichia coli O157:H7: glgC (P0A6V3; by sequence model)
- Escherichia coli O157:H7 (strain EC4115 / EHEC): glgC (B5YUI6; by sequence model)
- Escherichia coli O17:K52:H18 (strain UMN026 / ExPEC): glgC (B7NE40; by sequence model)
- Escherichia coli O45:K1 (strain S88 / ExPEC): glgC (B7MDR5; by sequence model)
- Escherichia coli O6:H1 (strain CFT073 / ATCC 700928 / UPEC): glgC (P0A6V2; by sequence model)
- Escherichia coli O6:K15:H31 (strain 536 / UPEC): glgC (Q0TC29; by sequence model)
- Escherichia coli O7:K1 (strain IAI39 / ExPEC): glgC (B7NMJ5; by sequence model)
- Escherichia coli O8 (strain IAI1): glgC (B7M2J3; by sequence model)
- Escherichia coli O81 (strain ED1a): glgC (B7N1M2; by sequence model)
- Escherichia coli O9:H4 (strain HS): glgC (A8A5P0; by sequence model)
- Escherichia fergusonii (strain ATCC 35469 / DSM 13698 / CCUG 18766 / IAM 14443 / JCM 21226 / LMG 7866 / NBRC 102419 / NCTC 12128 / CDC 0568-73): glgC (B7LSE1; by sequence model)
- Exiguobacterium artemiae (strain DSM 17290 / CCUG 55495 / CIP 109462 / JCM 13490 / 255-15) (Exiguobacterium sibiricum): glgC (B1YK68; by sequence model)
- Fervidobacterium nodosum (strain ATCC 35602 / DSM 5306 / Rt17-B1): glgC (A7HN65; by sequence model)
- Francisella philomiragia subsp. philomiragia (strain ATCC 25017 / CCUG 19701 / FSC 153 / O#319-036): glgC (B0TZI3; by sequence model)
- Francisella tularensis subsp. holarctica (strain FTNF002-00 / FTA): glgC (A7NAI4; by sequence model)
- Francisella tularensis subsp. holarctica (strain LVS): glgC (Q2A4U5; by sequence model)
- Francisella tularensis subsp. holarctica (strain OSU18): glgC (Q0BN65; by sequence model)
- Francisella tularensis subsp. mediasiatica (strain FSC147): glgC (B2SFM9; by sequence model)
- Francisella tularensis subsp. novicida (strain ATCC 15482 / CCUG 33449 / U112): glgC (A0Q595; by sequence model)
- Francisella tularensis subsp. tularensis (strain WY96-3418): glgC (A4IZK0; by sequence model)
- Frankia alni (strain DSM 45986 / CECT 9034 / ACN14a): glgC (Q0RH38; by sequence model)
- Frankia casuarinae (strain DSM 45818 / CECT 9043 / HFP020203 / CcI3): glgC (Q2JCE9; by sequence model)
- Fusobacterium nucleatum subsp. nucleatum (strain ATCC 25586 / DSM 15643 / BCRC 10681 / CIP 101130 / JCM 8532 / KCTC 2640 / LMG 13131 / VPI 4355): glgC (Q8RF63; by sequence model)
- Gemmatimonas aurantiaca (strain DSM 14586 / JCM 11422 / NBRC 100505 / T-27): glgC (C1ACL9; by sequence model)
- Geobacillus stearothermophilus (Bacillus stearothermophilus): glgC (O08326; by sequence model)
- Geobacillus thermodenitrificans (strain NG80-2): glgC (A4IS22; by sequence model)
- Geobacter metallireducens (strain ATCC 53774 / DSM 7210 / GS-15): glgC (Q39RY8; by sequence model)
- Gloeothece citriformis (strain PCC 7424) (Cyanothece sp. (strain PCC 7424)): glgC (B7KDB8; by sequence model)
- Granulibacter bethesdensis (strain ATCC BAA-1260 / CGDNIH1): glgC (Q0BPL4; by sequence model)
- Haemophilus influenzae (strain 86-028NP): glgC (Q4QK69; by sequence model)
- Haemophilus influenzae (strain ATCC 51907 / DSM 11121 / KW20 / Rd): glgC (P43796; by sequence model)
- Halalkalibacterium halodurans (strain ATCC BAA-125 / DSM 18197 / FERM 7344 / JCM 9153 / C-125) (Bacillus halodurans): glgC (Q9KDX4; by sequence model)
- Histophilus somni (strain 129Pt) (Haemophilus somnus): glgC (Q0I3H9; by sequence model)
- Histophilus somni (strain 2336) (Haemophilus somnus): glgC (B0UU87; by sequence model)
- Hordeum vulgare (Barley): (P30524); (P55238); (P55239)
- Hydrogenovibrio crunogenus (strain DSM 25203 / XCL-2) (Thiomicrospira crunogena): glgC (Q31IB9; by sequence model)
- Jannaschia sp. (strain CCS1): glgC (Q28MN1; by sequence model)
- Klebsiella pneumoniae subsp. pneumoniae (strain ATCC 700721 / MGH 78578): glgC (A6TF49; by sequence model)
- Klebsiella variicola (strain 342) (Klebsiella pneumoniae): glgC (B5XTQ9; by sequence model)
- Kocuria rhizophila (strain ATCC 9341 / DSM 348 / NBRC 103217 / DC2201): glgC (B2GHR6; by sequence model)
- Koribacter versatilis (strain Ellin345): glgC (Q1ISX7; by sequence model)
- Lachnospira eligens (strain ATCC 27750 / DSM 3376 / VPI C15-48 / C15-B4) (Eubacterium eligens): glgC (C4Z4L8; by sequence model)
- Lacticaseibacillus casei (strain BL23) (Lactobacillus casei): glgC (B3W9A3; by sequence model)
- Lacticaseibacillus paracasei (strain ATCC 334 / BCRC 17002 / CCUG 31169 / CIP 107868 / KCTC 3260 / NRRL B-441) (Lactobacillus paracasei): glgC (Q036S8; by sequence model)
- Lactiplantibacillus plantarum (strain ATCC BAA-793 / NCIMB 8826 / WCFS1) (Lactobacillus plantarum): glgC (Q890J0; by sequence model)
- Lactobacillus acidophilus (strain ATCC 700396 / NCK56 / N2 / NCFM): glgC (Q5FL67; by sequence model)
- Lactococcus lactis subsp. cremoris (strain MG1363): glgC (A2RMB7; by sequence model)
- Lactococcus lactis subsp. cremoris (strain SK11): glgC (Q030T6; by sequence model)
- Lactococcus lactis subsp. lactis (strain IL1403) (Streptococcus lactis): glgC (Q9CHN1; by sequence model)
- Leifsonia xyli subsp. xyli (strain CTCB07): glgC (Q6AF21; by sequence model)
- Ligilactobacillus salivarius (strain UCC118) (Lactobacillus salivarius): glgC (Q1WSM9; by sequence model)
- Mannheimia succiniciproducens (strain KCTC 0769BP / MBEL55E): glgC (Q65TI2; by sequence model)
- Mesorhizobium japonicum (strain LMG 29417 / CECT 9101 / MAFF 303099) (Mesorhizobium loti (strain MAFF 303099)): glgC (Q985P3; by sequence model)
- Methylobacillus flagellatus (strain ATCC 51484 / DSM 6875 / VKM B-1610 / KT): glgC (Q1H1K1; by sequence model)
- Methylococcus capsulatus (strain ATCC 33009 / NCIMB 11132 / Bath): glgC (Q608L6; by sequence model)
- Mycobacterium bovis (strain ATCC BAA-935 / AF2122/97): glgC (P64242; by sequence model)
- Mycobacterium bovis (strain BCG / Pasteur 1173P2): glgC (A1KI01; by sequence model)
- Mycobacterium bovis (strain BCG / Tokyo 172 / ATCC 35737 / TMC 1019): glgC (C1AMK7; by sequence model)
- Mycobacterium leprae (strain Br4923): glgC (B8ZQY9; by sequence model)
- Mycobacterium leprae (strain TN): glgC (Q9CCA8; by sequence model)
- Mycobacterium marinum (strain ATCC BAA-535 / M): glgC (B2HS55; by sequence model)
- Mycobacterium sp. (strain MCS): glgC (Q1B4S9; by sequence model)
- Mycobacterium tuberculosis (strain ATCC 25177 / H37Ra): glgC (A5U1R1; by sequence model)
- Mycobacterium tuberculosis (strain ATCC 25618 / H37Rv): glgC (P9WN43; by sequence model)
- Mycobacterium tuberculosis (strain CDC 1551 / Oshkosh): glgC (P9WN42; by sequence model)
- Mycobacterium ulcerans (strain Agy99): glgC (A0PVW7; by sequence model)
- Mycobacteroides abscessus (strain ATCC 19977 / DSM 44196 / CCUG 20993 / CIP 104536 / JCM 13569 / NCTC 13031 / TMC 1543 / L948) (Mycobacterium abscessus): glgC (B1MLL3; by sequence model)
- Mycolicibacterium gilvum (strain PYR-GCK) (Mycobacterium gilvum (strain PYR-GCK)): glgC (A4T8X4; by sequence model)
- Mycolicibacterium paratuberculosis (strain ATCC BAA-968 / K-10) (Mycobacterium paratuberculosis): glgC (Q73WU6; by sequence model)
- Mycolicibacterium smegmatis (strain ATCC 700084 / mc(2)155) (Mycobacterium smegmatis): glgC (A0R2E1; by sequence model)
- Mycolicibacterium vanbaalenii (strain DSM 7251 / JCM 13017 / BCRC 16820 / KCTC 9966 / NRRL B-24157 / PYR-1) (Mycobacterium vanbaalenii): glgC (A1TDM8; by sequence model)
- Mycoplasma mobile (strain ATCC 43663 / 163K / NCTC 11711) (Mesomycoplasma mobile): glgC (Q6KHP5; by sequence model)
- Myxococcus xanthus (strain DK1622): glgC (Q1DC47; by sequence model)
- Nitrosococcus oceani (strain ATCC 19707 / BCRC 17464 / JCM 30415 / NCIMB 11848 / C-107): glgC (Q3JCM9; by sequence model)
- Nitrosomonas europaea (strain ATCC 19718 / CIP 103999 / KCTC 2705 / NBRC 14298): glgC (Q82T88; by sequence model)
- Nitrosospira multiformis (strain ATCC 25196 / NCIMB 11849 / C 71): glgC (Q2YB46; by sequence model)
- Nocardia farcinica (strain IFM 10152): glgC (Q5YQG3; by sequence model)
- Nostoc punctiforme (strain ATCC 29133 / PCC 73102): glgC (B2IUY3; by sequence model)
- Nostoc sp. (strain PCC 7120 / SAG 25.82 / UTEX 2576): glgC (P30521; by sequence model)
- Novosphingobium aromaticivorans (strain ATCC 700278 / DSM 12444 / CCUG 56034 / CIP 105152 / NBRC 16084 / F199): glgC (Q2G7S6; by sequence model)
- Oceanobacillus iheyensis (strain DSM 14371 / CIP 107618 / JCM 11309 / KCTC 3954 / HTE831): glgC (Q8ET56; by sequence model)
- Paenarthrobacter aurescens (strain TC1): glgC (A1R6L8; by sequence model)
- Paraburkholderia phymatum (strain DSM 17167 / CIP 108236 / LMG 21445 / STM815) (Burkholderia phymatum): glgC (B2JCH8; by sequence model)
- Paraburkholderia phytofirmans (strain DSM 17436 / LMG 22146 / PsJN) (Burkholderia phytofirmans): glgC (B2T2Z5; by sequence model)
- Paraburkholderia xenovorans (strain LB400): glgC (Q141E6; by sequence model)
- Paracidovorax citrulli (strain AAC00-1) (Acidovorax citrulli): glgC (A1TRG1; by sequence model)
- Parafrankia sp. (strain EAN1pec): glgC (A8KYU3; by sequence model)
- Paramagnetospirillum magneticum (strain ATCC 700264 / AMB-1) (Magnetospirillum magneticum): glgC (Q2W5G1; by sequence model)
- Pasteurella multocida (strain Pm70): glgC (Q9CN92; by sequence model)
- Pectobacterium atrosepticum (strain SCRI 1043 / ATCC BAA-672) (Erwinia carotovora subsp. atroseptica): glgC (Q6CZK2; by sequence model)
- Pectobacterium carotovorum subsp. carotovorum (strain PC1): glgC (C6DH77; by sequence model)
- Photobacterium profundum (strain SS9): glgC (Q6LKA2; by sequence model)
- Picosynechococcus sp. (strain ATCC 27264 / PCC 7002 / PR-6) (Agmenellum quadruplicatum): glgC (B1XLF1; by sequence model)
- Pseudarthrobacter chlorophenolicus (strain ATCC 700700 / DSM 12829 / CIP 107037 / JCM 12360 / KCTC 9906 / NCIMB 13794 / A6) (Arthrobacter chlorophenolicus): glgC (B8H8I4; by sequence model)
- Pseudoalteromonas atlantica (strain T6c / ATCC BAA-1087): glgC2 (Q15RP8; by sequence model); glgC1 (Q15U36; by sequence model)
- Pseudothermotoga lettingae (strain ATCC BAA-301 / DSM 14385 / NBRC 107922 / TMO) (Thermotoga lettingae): glgC (A8F3W8; by sequence model)
- Rhizobium etli (strain ATCC 51251 / DSM 11541 / JCM 21823 / NBRC 15573 / CFN 42): glgC (Q2K486; by sequence model)
- Rhizobium etli (strain CIAT 652): glgC (B3Q000; by sequence model)
- Rhizobium johnstonii (strain DSM 114642 / LMG 32736 / 3841) (Rhizobium leguminosarum bv. viciae): glgC (Q1MBS8; by sequence model)
- Rhizobium leguminosarum bv. trifolii (strain WSM2304): glgC (B5ZQ46; by sequence model)
- Rhizobium meliloti (strain 1021) (Ensifer meliloti) (Sinorhizobium meliloti): glgC (Q92M13; by sequence model)
- Rhizobium rhizogenes (strain K84 / ATCC BAA-868) (Agrobacterium radiobacter): glgC (B9JAA3; by sequence model)
- Rhizobium tropici: glgC (Q9EUT6; by sequence model)
- Rhodococcus erythropolis (strain PR4 / NBRC 100887): glgC (C1A2N3; by sequence model)
- Rhodococcus jostii (strain RHA1): glgC (Q0S3Y4; by sequence model)
- Rhodococcus opacus (strain B4): glgC (C1AZL1; by sequence model)
- Rhodopirellula baltica (strain DSM 10527 / NCIMB 13988 / SH1): glgC (Q7UXF5; by sequence model)
- Rhodopseudomonas palustris (strain ATCC BAA-98 / CGA009): glgC (Q6NCT8; by sequence model)
- Rhodopseudomonas palustris (strain BisA53): glgC (Q07TH7; by sequence model)
- Rhodopseudomonas palustris (strain BisB18): glgC (Q21BQ2; by sequence model)
- Rhodopseudomonas palustris (strain BisB5): glgC (Q13EA6; by sequence model)
- Rhodopseudomonas palustris (strain HaA2): glgC (Q2J307; by sequence model)
- Rhodopseudomonas palustris (strain TIE-1): glgC (B3Q9C1; by sequence model)
- Rhodospirillum rubrum: glgC (Q9ZFN4; by sequence model)
- Rhodospirillum rubrum (strain ATCC 11170 / ATH 1.1.1 / DSM 467 / LMG 4362 / NCIMB 8255 / S1): glgC (Q2RS49; by sequence model)
- Rippkaea orientalis (strain PCC 8801 / RF-1) (Cyanothece sp. (strain PCC 8801)): glgC (B7K5U7; by sequence model)
- Roseobacter denitrificans (strain ATCC 33942 / OCh 114) (Erythrobacter sp. (strain OCh 114)) (Roseobacter denitrificans): glgC (Q165E3; by sequence model)
- Ruminiclostridium cellulolyticum (strain ATCC 35319 / DSM 5812 / JCM 6584 / H10) (Clostridium cellulolyticum): glgC (Q9L385; by sequence model)
- Saccharophagus degradans (strain 2-40 / ATCC 43961 / DSM 17024): glgC (Q21M27; by sequence model)
- Salmonella agona (strain SL483): glgC (B5F8Q2; by sequence model)
- Salmonella arizonae (strain ATCC BAA-731 / CDC346-86 / RSK2980): glgC (A9MMA2; by sequence model)
- Salmonella choleraesuis (strain SC-B67): glgC (Q57IU0; by sequence model)
- Salmonella dublin (strain CT_02021853): glgC (B5FKF5; by sequence model)
- Salmonella enteritidis PT4 (strain P125109): glgC (B5R395; by sequence model)
- Salmonella heidelberg (strain SL476): glgC (B4T868; by sequence model)
- Salmonella newport (strain SL254): glgC (B4SVN3; by sequence model)
- Salmonella paratyphi A (strain AKU_12601): glgC (B5BHI0; by sequence model)
- Salmonella paratyphi A (strain ATCC 9150 / SARB42): glgC (Q5PM08; by sequence model)
- Salmonella paratyphi B (strain ATCC BAA-1250 / SPB7): glgC (A9MTV2; by sequence model)
- Salmonella paratyphi C (strain RKS4594): glgC (C0Q0L0; by sequence model)
- Salmonella schwarzengrund (strain CVM19633): glgC (B4TY87; by sequence model)
- Salmonella typhi: glgC (Q8Z233; by sequence model)
- Salmonella typhimurium (strain LT2 / SGSC1412 / ATCC 700720): glgC (P05415; by sequence model)
- Serratia proteamaculans (strain 568): glgC (A8GKU8; by sequence model)
- Shewanella amazonensis (strain ATCC BAA-1098 / SB2B): glgC (A1S8E8; by sequence model)
- Shewanella baltica (strain OS155 / ATCC BAA-1091): glgC (A3D289; by sequence model)
- Shewanella baltica (strain OS185): glgC (A6WKY5; by sequence model)
- Shewanella baltica (strain OS195): glgC (A9KTJ4; by sequence model)
- Shewanella baltica (strain OS223): glgC (B8EAW7; by sequence model)
- Shewanella frigidimarina (strain NCIMB 400): glgC (Q081Q7; by sequence model)
- Shewanella oneidensis (strain ATCC 700550 / JCM 31522 / CIP 106686 / LMG 19005 / NCIMB 14063 / MR-1): glgC (Q8EGU3; by sequence model)
- Shewanella putrefaciens (strain CN-32 / ATCC BAA-453): glgC (A4Y4U6; by sequence model)
- Shewanella sp. (strain ANA-3): glgC (A0KZD8; by sequence model)
- Shewanella sp. (strain MR-4): glgC (Q0HGJ1; by sequence model)
- Shewanella sp. (strain MR-7): glgC (Q0HST8; by sequence model)
- Shewanella sp. (strain W3-18-1): glgC (A1RLX5; by sequence model)
- Shigella boydii serotype 18 (strain CDC 3083-94 / BS512): glgC (B2U4G2; by sequence model)
- Shigella boydii serotype 4 (strain Sb227): glgC (Q31VJ3; by sequence model)
- Shigella dysenteriae serotype 1 (strain Sd197): glgC (Q32AV5; by sequence model)
- Shigella flexneri: glgC (P0A6V4; by sequence model)
- Shigella flexneri serotype 5b (strain 8401): glgC (Q0SZN4; by sequence model)
- Shigella sonnei (strain Ss046): glgC (Q3YW95; by sequence model)
- Sinorhizobium fredii (strain NBRC 101917 / NGR234): glgC (C3MIS7; by sequence model)
- Solanum lycopersicum (Tomato) (Lycopersicon esculentum): (Q42882)
- Solanum tuberosum (Potato): (P23509); AGPS2 (P55242); AGPS3 (P55243); AGPS1 (Q00081)
- Spinacia oleracea (Spinach): (P55235); (P55236)
- Streptococcus agalactiae serotype III (strain NEM316): glgC (Q8E5V7; by sequence model)
- Streptococcus agalactiae serotype Ia (strain ATCC 27591 / A909 / CDC SS700): glgC (Q3K1K4; by sequence model)
- Streptococcus agalactiae serotype V (strain ATCC BAA-611 / 2603 V/R): glgC (Q8E080; by sequence model)
- Streptococcus equi subsp. zooepidemicus (strain H70): glgC (C0MH79; by sequence model)
- Streptococcus gordonii (strain Challis / ATCC 35105 / BCRC 15272 / CH1 / DL1 / V288): glgC (A8AYH2; by sequence model)
- Streptococcus mutans serotype c (strain ATCC 700610 / UA159): glgC (Q8DT53; by sequence model)
- Streptococcus pneumoniae (strain 70585): glgC (C1C7B5; by sequence model)
- Streptococcus pneumoniae (strain ATCC 700669 / Spain 23F-1): glgC (B8ZPW3; by sequence model)
- Streptococcus pneumoniae (strain ATCC BAA-255 / R6): glgC (Q8DPS5; by sequence model)
- Streptococcus pneumoniae (strain CGSP14): glgC (B2IPY6; by sequence model)
- Streptococcus pneumoniae (strain Hungary19A-6): glgC (B1IBQ8; by sequence model)
- Streptococcus pneumoniae (strain JJA): glgC (C1CEA8; by sequence model)
- Streptococcus pneumoniae (strain P1031): glgC (C1CKI5; by sequence model)
- Streptococcus pneumoniae (strain Taiwan19F-14): glgC (C1CRM1; by sequence model)
- Streptococcus pneumoniae serotype 19F (strain G54): glgC (B5E4N4; by sequence model)
- Streptococcus pneumoniae serotype 2 (strain D39 / NCTC 7466): glgC (Q04KG7; by sequence model)
- Streptococcus pneumoniae serotype 4 (strain ATCC BAA-334 / TIGR4): glgC (Q97QS7; by sequence model)
- Streptococcus sanguinis (strain SK36): glgC (A3CM02; by sequence model)
- Streptococcus uberis (strain ATCC BAA-854 / 0140J): glgC (B9DRS6; by sequence model)
- Streptomyces avermitilis (strain ATCC 31267 / DSM 46492 / JCM 5070 / NBRC 14893 / NCIMB 12804 / NRRL 8165 / MA-4680): glgC (Q826D9; by sequence model)
- Streptomyces coelicolor (strain ATCC BAA-471 / A3(2) / M145): glgC (P72394; by sequence model)
- Synechococcus elongatus (strain ATCC 33912 / PCC 7942 / FACHB-805) (Anacystis nidulans R2): glgC (Q31QN4; by sequence model)
- Synechococcus sp. (strain ATCC 27144 / PCC 6301 / SAUG 1402/1) (Anacystis nidulans): glgC (Q5N3K9; by sequence model)
- Synechococcus sp. (strain WH7803): glgC (A5GLA9; by sequence model)
- Synechocystis sp. (strain ATCC 27184 / PCC 6803 / Kazusa): glgC (P52415; by sequence model)
- Teredinibacter turnerae (strain ATCC 39867 / T7901): glgC (C5BQ92; by sequence model)
- Thermodesulfovibrio yellowstonii (strain ATCC 51303 / DSM 11347 / YP87): glgC (B5YIR0; by sequence model)
- Thermomicrobium roseum (strain ATCC 27502 / DSM 5159 / P-2): glgC (B9L1J9; by sequence model)
- Thermosipho africanus (strain TCF52B): glgC (B7IFV2; by sequence model)
- Thermosipho melanesiensis (strain DSM 12029 / CIP 104789 / BI429): glgC (A6LJL4; by sequence model)
- Thermotoga maritima (strain ATCC 43589 / DSM 3109 / JCM 10099 / NBRC 100826 / MSB8): glgC (Q9WY82; by sequence model)
- Thermotoga neapolitana (strain ATCC 49049 / DSM 4359 / NBRC 107923 / NS-E): glgC (B9K6N9; by sequence model)
- Thermotoga petrophila (strain ATCC BAA-488 / DSM 13995 / JCM 10881 / RKU-1): glgC (A5IKI1; by sequence model)
- Thermotoga sp. (strain RQ2): glgC (B1L9R3; by sequence model)
- Thermus caldophilus: glgC (O52049; by sequence model)
- Thermus thermophilus (strain ATCC 27634 / DSM 579 / HB8): glgC (Q5SMC1; by sequence model)
- Thermus thermophilus (strain ATCC BAA-163 / DSM 7039 / HB27): glgC (Q72G72; by sequence model)
- Thiobacillus denitrificans (strain ATCC 25259 / T1): glgC (Q3SH75; by sequence model)
- Trichlorobacter lovleyi (strain ATCC BAA-1151 / DSM 17278 / SZ) (Geobacter lovleyi): glgC (B3E8Z1; by sequence model)
- Trichormus variabilis (strain ATCC 29413 / PCC 7937) (Anabaena variabilis): glgC (Q3MBJ4; by sequence model)
- Triticum aestivum (Wheat): AGA.1 (P12298); AGP-L (P12299); AGA.7 (P12300); AGP-S (P30523)
- Vibrio cholerae serotype O1 (strain ATCC 39315 / El Tor Inaba N16961): glgC2 (Q9KLP4; by sequence model); glgC1 (Q9KRB5; by sequence model)
- Vibrio parahaemolyticus serotype O3:K6 (strain RIMD 2210633): glgC2 (Q87HX3; by sequence model); glgC1 (Q87QX6; by sequence model)
- Vibrio vulnificus (strain CMCP6): glgC2 (Q8D7E0; by sequence model); glgC1 (Q8DAR1; by sequence model)
- Vibrio vulnificus (strain YJ016): glgC2 (Q7MEE9; by sequence model); glgC1 (Q7MJ49; by sequence model)
- Vicia faba (Broad bean) (Faba vulgaris): AGPC (P52416); AGPP (P52417)
- Yersinia pestis: glgC (Q8ZA77; by sequence model)
- Yersinia pestis (strain Pestoides F): glgC (A4TQV0; by sequence model)
- Yersinia pestis bv. Antiqua (strain Antiqua): glgC (Q1C1E1; by sequence model)
- Yersinia pestis bv. Antiqua (strain Nepal516): glgC (Q1CDL5; by sequence model)
- Yersinia pseudotuberculosis serotype I (strain IP32953): glgC (Q664I4; by sequence model)
- Yersinia pseudotuberculosis serotype IB (strain PB1/+): glgC (B2K6F9; by sequence model)
- Yersinia pseudotuberculosis serotype O:1b (strain IP 31758): glgC (A7FNX3; by sequence model)
- Yersinia pseudotuberculosis serotype O:3 (strain YPIII): glgC (B1JHX9; by sequence model)
- Zea mays (Maize): AGP2 (P55234); GLG1 (P55240); SH2 (P55241)

Literature: PMID:24747952, PMID:17406793, PMID:25620658, PMID:1648099

Enzyme classification: EC 2.7.7.27, glucose-1-phosphate adenylyltransferase
Gene Ontology function: GO:0008878 glucose-1-phosphate adenylyltransferase activity
Cross-references: EcoCyc GLUC1PADENYLTRANS-RXN; MetaCyc GLUC1PADENYLTRANS-RXN; KEGG R00948
Rhea entry RHEA:12120.
